One subsystem of OptFlux repository model iAK692, a genome-scale metabolic model of an organism that the file does not name: 9 reactions and 12 genes.

reaction | equation | compartment | EC | gene rule | PMID
SP0103 | Cys-Gly + H2O => L-cysteine + glycine | cytosol | 3.4.11.2 | SPLC1_S530160 or SPLC1_S101590 | - Closed in the default model.
SP0136 | L-serine + acetyl-CoA <=> O-acetyl-L-serine + CoA | cytosol | 2.3.1.30 | SPLC1_S533290 or SPLC1_S041260 | -
SP0137 | O-acetyl-L-serine + H2S => L-cysteine + acetate + H+ | cytosol | 2.5.1.47 | SPLC1_S560160 or SPLC1_S533280 or SPLC1_S102050 | -
SP0138 | SO4 + ATP => adenosine-5'-phosphosulfate + diphosphate | cytosol | 2.7.7.4 | SPLC1_S590610 | -
SP0139 | adenosine-5'-phosphosulfate + ATP => phosphoadenosine-5'-phosphosulfate + ADP + H+ | cytosol | 2.7.1.25 | SPLC1_S171100 | -
SP0102 | reduced glutaredoxin + phosphoadenosine-5'-phosphosulfate => oxidized glutaredoxin + 2 H+ + adenosine-3',5'-bisphosphate + SO3 | cytosol | 1.8.4.8 | SPLC1_S590650 | -
SP0659 | adenosine-3',5'-bisphosphate + H2O <=> AMP + phosphate | cytosol | 3.1.3.7 | SPLC1_S380120 | -
SP0140 | phosphoadenosine-5'-phosphosulfate + reduced thioredoxin => 2 H+ + adenosine-3',5'-bisphosphate + SO3 + oxidized thioredoxin | cytosol | 1.8.4.8 | SPLC1_S590650 | -
SP0587 | S-adenosyl-L-homocysteine + H2O => L-homocysteine + adenosine | cytosol | 3.3.1.1 | SPLC1_S201180 | -

Subsystem: Cysteine Metabolism